carbamoyl-phosphate synthase (glutamine-hydrolysing)
EC 6.3.5.5
Class: Ligases > Forming carbon-nitrogen bonds > Carbon-nitrogen ligases with glutamine as amido-N-donor
Systematic name: hydrogencarbonate:L-glutamine amido-ligase (ADP-forming, carbamate-phosphorylating)
Also called: carbamoyl-phosphate synthetase (glutamine-hydrolysing); carbamyl phosphate synthetase (glutamine); carbamoylphosphate synthetase II; glutamine-dependent carbamyl phosphate synthetase; carbamoyl phosphate synthetase; CPS; carbon-dioxide:L-glutamine amido-ligase (ADP-forming, carbamate-phosphorylating); carA (gene name); carB (gene name); CAD (gene name); hydrogen-carbonate:L-glutamine amido-ligase (ADP-forming, carbamate-phosphorylating)

## Reaction
* 2 ATP + L-glutamine + hydrogencarbonate + H2O = 2 ADP + phosphate + L-glutamate + carbamoyl phosphate (overall reaction)
* (1a) L-glutamine + H2O = L-glutamate + NH3
* (1b) ATP + hydrogencarbonate = ADP + carboxyphosphate
* (1c) NH3 + carboxyphosphate = carbamate + phosphate
* (1d) ATP + carbamate = ADP + carbamoyl phosphate

## Reactions in KEGG
* L-Glutamine + H2O <=> L-Glutamate + Ammonia (R00256)
* ATP + Carbamate <=> ADP + Carbamoyl phosphate (R01395)
* 2 ATP + HCO3- + Ammonia <=> 2 ADP + Orthophosphate + Carbamoyl phosphate (R07641)
* 2 ATP + L-Glutamine + HCO3- + H2O <=> 2 ADP + Orthophosphate + L-Glutamate + Carbamoyl phosphate (R00575)
* ATP + HCO3- <=> ADP + Carboxyphosphate (R10948)
* Ammonia + Carboxyphosphate <=> Carbamate + Orthophosphate (R10949)

## Substrates
* ATP; L-glutamine; hydrogencarbonate; H2O; NH3; carboxyphosphate; carbamate

## Products
* ADP; phosphate; L-glutamate; carbamoyl phosphate; NH3; carboxyphosphate; carbamate

## Pathways
* Arginine biosynthesis (map00220)
* Pyrimidine metabolism (map00240)
* Alanine, aspartate and glutamate metabolism (map00250)
* Metabolic pathways (map01100)
* Biosynthesis of secondary metabolites (map01110)

## Comment
* The product carbamoyl phosphate is an intermediate in the biosynthesis of arginine and the pyrimidine nucleotides [4]. The enzyme from Escherichia coli has three separate active sites, which are connected by a molecular tunnel that is almost 100 A in length [8]. The amidotransferase domain within the small subunit of the enzyme hydrolyses glutamine to ammonia via a thioester intermediate. The ammonia migrates through the interior of the protein, where it reacts with carboxyphosphate to produce the carbamate intermediate. The carboxyphosphate intermediate is formed by the phosphorylation of hydrogencarbonate by ATP at a site contained within the N-terminal half of the large subunit. The carbamate intermediate is transported through the interior of the protein to a second site within the C-terminal half of the large subunit, where it is phosphorylated by another ATP to yield the final product, carbamoyl phosphate [6]. cf. EC 6.3.4.16, carbamoyl-phosphate synthase (ammonia).

## Orthologs
* carbamoyl-phosphate synthase / aspartate carbamoyltransferase (URA2, K11541): budding yeast URA2
* carbamoyl-phosphate synthase large subunit (carB, CPA2, K01955): budding yeast CPA2; Arabidopsis CARB; E. coli carB
* carbamoyl-phosphate synthase (K01954)
* carbamoyl-phosphate synthase small subunit (carA, CPA1, K01956): budding yeast CPA1; Arabidopsis CARA; E. coli carA
* carbamoyl-phosphate synthase / aspartate carbamoyltransferase / dihydroorotase (CAD, K11540): human CAD

## History
* EC 6.3.5.5 created 1972 as EC 2.7.2.9, transferred 1978 to EC 6.3.5.5, modified 2006

## References
* Anderson PM and Meister A. Evidence for an activated form of carbon dioxide in the reaction catalyzed by Escherichia coli carbamyl phosphate synthetase. Biochemistry 4:2803-9 (1965) PMID:5326356
* Kalman SM et al. Purification and properties of a bacterial carbamyl phosphate synthetase. J Biol Chem 241:1871-7 (1966) PMID:5329589
* Yip MC and Knox WE. Glutamine-dependent carbamyl phosphate synthetase. Properties and distribution in normal and neoplastic rat tissues. J Biol Chem 245:2199-204 (1970) PMID:5442268
* Stapleton MA et al. Role of conserved residues within the carboxy phosphate domain of carbamoyl phosphate synthetase. Biochemistry 35:14352-61 (1996) PMID:8916922
* Holden HM et al. Carbamoyl phosphate synthetase: a tunnel runs through it. Curr Opin Struct Biol 8:679-85 (1998) PMID:9914247
* Raushel FM et al. Carbamoyl phosphate synthetase: a crooked path from substrates to products. Curr Opin Chem Biol 2:624-32 (1998) PMID:9818189
* Raushel FM et al. The amidotransferase family of enzymes: molecular machines for the production and delivery of ammonia. Biochemistry 38:7891-9 (1999) PMID:10387030
* Thoden JB et al. Carbamoyl-phosphate synthetase. Creation of an escape route for ammonia. J Biol Chem 277:39722-7 (2002) PMID:12130656
